ATP + H2O = D-ribose 5-triphosphate + adenine
Rhea reaction RHEA:44164

Left side:
- ATP [ATP(4−)]: CHEBI:30616; formula C10H12N5O13P3, charge -4; SMILES Nc1ncnc2c1ncn2[C@@H]1O[C@H](COP(=O)([O-])OP(=O)([O-])OP(=O)([O-])[O-])[C@@H](O)[C@H]1O
- H2O [water]: CHEBI:15377; formula H2O, charge 0; SMILES O
Right side:
- D-ribose 5-triphosphate [D-ribose 5-triphosphate(4−)]: CHEBI:91013; formula C5H9O14P3, charge -4; SMILES O=P([O-])([O-])OP(=O)([O-])OP(=O)([O-])OC[C@H]1OC(O)[C@H](O)[C@@H]1O
- adenine: CHEBI:16708; formula C5H5N5, charge 0; SMILES Nc1ncnc2[nH]cnc12
Reaction SMILES (left to right): NC1=NC=NC2=C1N=CN2[C@@H]1O[C@H](COP(=O)([O-])OP(=O)([O-])OP(=O)([O-])[O-])[C@@H](O)[C@H]1O.[H]O[H]>>O=P([O-])([O-])OP(=O)([O-])OP(=O)([O-])OC[C@H]1OC(O)[C@H](O)[C@@H]1O.NC1=C2N=CNC2=NC=N1
Status: approved, chemically balanced.

Enzymes curated in Swiss-Prot (6 proteins, 6 organisms):
- Amphimedon queenslandica (Sponge): 109585858, Death domain-containing ATP nucleosidase (A0A1X7TVA9; physiological direction left-to-right; experimental; PMID:37595565)
- Escherichia coli (strain K12): phnI, Alpha-D-ribose 1-methylphosphonate 5-triphosphate synthase subunit PhnI (P16687; experimental; PMID:22089136)
- Escherichia coli (strain KTE188): cap17, ATP nucleosidase Cap17 (P0DX71; physiological direction left-to-right; experimental; PMID:37595565)
- Hyaloscypha variabilis (strain UAMH 11265 / GT02V1 / F) (Meliniomyces variabilis): L207DRAFT_509616, Nucleotide-binding leucine-rich repeat (NLR)-like protein (A0A2J6RX17; physiological direction left-to-right; experimental; PMID:37595565)
- Vibrio alginolyticus: dtcC, Detocs response regulatory ATP nucleosidase DtcC (P0DW70; physiological direction left-to-right; experimental; PMID:37595565)
- Escherichia coli: cap17, ATP nucleosidase Cap17 (P0DX75; physiological direction left-to-right; by similarity)

Literature: PMID:22089136
